[Pyruvate kinase] phosphate (cpd12396) in ModelSEED biochemistry

formula C4H6N2O6PR2, charge -1, mass 211.0; SMILES *NC(=O)[C@H](COP(=O)([O-])[O-])NC(*)=O

Synonyms: Acetyl-CoA-carboxylase-phosphate; Phosphoacetylglucosamine-Mutase-P; Phosphorylated-Phosphoglucosamine-Mutase; Phosphorylated-phosphoglucomutase; Pyruvate-Dehydrogenase-Phosphoserine; a [pyruvate dehydrogenase E1 alpha subunit]-O-phospho-L-serine; a [pyruvate-kinase]-O-phospho-L-serine; a phosphorylated phosphoacetylglucosamine mutase

KEGG C03808; MetaCyc Acetyl-CoA-carboxylase-phosphate, CPD-8525, Phosphoacetylglucosamine-Mutase-P

Formed in:
- ATP + Myosin light chain <=> ADP + H+ + [Pyruvate kinase] phosphate (rxn40899, EC 2.7.11.2, 2.7.11.27)
- Myosin light chain + N-ACETYL-D-GLUCOSAMINE-16-BIS-P <=> [Pyruvate kinase] phosphate + N-Acetyl-alpha-D-glucosamine 1-phosphate (rxn43728)
- D-glucose-1,6-biphosphate + Myosin light chain <=> D-glucose-6-phosphate + [Pyruvate kinase] phosphate (rxn47779)
Consumed in:
- H2O + [Pyruvate kinase] phosphate <=> Phosphate + H+ + [Pyruvate kinase] (rxn06550, EC 3.1.3.49)
- N-Acetyl-D-glucosamine 6-phosphate + [Pyruvate kinase] phosphate <=> Myosin light chain + N-ACETYL-D-GLUCOSAMINE-16-BIS-P (rxn40609)
- H2O + [Pyruvate kinase] phosphate <=> Phosphate + Myosin light chain (rxn43140, EC 3.1.3.43, 3.1.3.44)
- D-Glucosamine phosphate + [Pyruvate kinase] phosphate <=> Myosin light chain + glucosamine-1,6-diphosphate (rxn46767)
- Glucose-1-phosphate + [Pyruvate kinase] phosphate <=> D-glucose-1,6-biphosphate + Myosin light chain (rxn46990)